Curated chemical-gene interactions, Comparative Toxicogenomics Database
Organism: Homo sapiens

The compound results in decreased activity of protein:
- MMP2, MMP9 (PMID 21866961)

Compound: ND 322 (MeSH C568509)
